One subsystem of iSFV_1184, a genome-scale metabolic model of Shigella flexneri 5 str. 8401: 1 reaction and 1 gene.

reaction | equation | compartment | EC | gene rule | PMID
Deoxyadenylate kinase | ATP + DAMP <-> ADP + DADP | cytosol | 2.7.4.11, 2.7.4.13, 2.7.4.3 | adk [SFV_0447] | -

Subsystem: purine metabolism